ModelSEED biochemistry: compounds

(+)-T-Muurolol (cpd21417): formula C15H26O, charge 0, mass 222.0; SMILES CC1=C[C@@H]2[C@@H](C(C)C)CC[C@@](C)(O)[C@@H]2CC1; InChIKey LHYHMMRYTDARSZ-KBUPBQIOSA-N; synonyms (+)-tau-Muurolol; (+)-tau-muurolol; (1R,4R,4aS,8aR)-1,6-Dimethyl-4-(propan-2-yl)-1,2,3,4,4a,7,8,8a-octahydronaphthalen-1-ol; (1R,4R,4aS,8aR)-4-isopropyl-1,6-dimethyl-1,2,3,4,4a,7,8,8a-octahydronaphthalen-1-ol; KEGG C20184; MetaCyc CPD-13867; ChEBI 63704; reaction: H2O + Farnesyldiphosphate => PPi + (+)-T-Muurolol (rxn16736)
(12E)-9alpha-Labda-8(17),12,14-triene (cpd21418): formula C20H32, charge 0, mass 272.0; SMILES C=C/C(C)=C/C[C@@H]1C(=C)CC[C@H]2C(C)(C)CCC[C@]12C; InChIKey VJVMMXUPZGOBSN-URKRXPPWSA-N; synonyms (4aS,5R,8aS)-1,1,4a-Trimethyl-6-methylidene-5-[(2E)-3-methylpenta-2,4-dien-1-yl]decahydronaphthalene; (4aS,5R,8aS)-1,1,4a-trimethyl-6-methylene-5-[(2E)-3-methylpenta-2,4-dien-1-yl]decahydronaphthalene; (4aS,5R,8aS)-1,1,4a-trimethyl-6-methylidene-5-[(2E)-3-methylpenta-2,4-dien-1-yl]decahydronaphthalene; 5alpha,9alpha,10beta-labda-8(17),12E,14-triene; syn-labda-8(17),12E,14-triene; syn-Labda-8(17),12E,14-triene; KEGG C20185; MetaCyc CPD-13868; ChEBI 63707; reaction: syn-Copalyl diphosphate => PPi + (12E)-9alpha-Labda-8(17),12,14-triene (rxn16737)
5S,8R-DiHODE (cpd21419): formula C18H31O4, charge -1, mass 312.0; SMILES CCCCC/C=C\C/C=C\[C@H](O)CC[C@@H](O)CCCC(=O)[O-]; InChIKey CVXOCQUHJDKXHR-JFKQHRMJSA-M; synonyms (5S,8R)-DiHODE; (5S,8R,9Z,12Z)-5,8-Dihydroxyoctadeca-9,12-dienoate; (5S,8R,9Z,12Z)-5,8-dihydroxy-9,12-octadecadienoate; (5S,8R,9Z,12Z)-5,8-dihydroxyoctadeca-9,12-dienoate; KEGG C20186; MetaCyc CPD-13765; ChEBI 63217; reaction: 8(R)-HPODE => 5S,8R-DiHODE (rxn16743)
Achilleol B (cpd21420): formula C30H50O, charge 0, mass 426.0; SMILES C=C1CC[C@H](O)C(C)(C)[C@@H]1CC/C(C)=C/CCC1=C(C)CC[C@@]2(C)CCC(C)(C)C[C@@H]12; InChIKey OPDQSNQDIGJUIR-FEHKDBFISA-N; synonyms (1S,3R)-2,2-dimethyl-4-methylidene-3-{(3E)-3-methyl-6-[(4aR,8aR)-2,4a,7,7-tetramethyl-3,4,4a,5,6,7,8,8a-octahydronaphthalen-1-yl]hex-3-en-1-yl}cyclohexanol; KEGG C20187; MetaCyc CPD-13880; ChEBI 63461; reaction: Squalene 2,3-oxide => Achilleol B (rxn16746)
Glutinol (cpd21421): formula C30H50O, charge 0, mass 426.0; SMILES CC1(C)CC[C@]2(C)CC[C@]3(C)[C@H]4CC=C5[C@@H](CC[C@H](O)C5(C)C)[C@]4(C)CC[C@@]3(C)[C@@H]2C1; InChIKey HFSACQSILLSUII-ISSAZSKYSA-N; synonyms (3S,6aS,6bR,8aR,12aR,12bS,14aR,14bS)-4,4,6b,8a,11,11,12b,14a-octamethyl-1,2,3,4,6,6a,6b,7,8,8a,9,10,11,12,12a,12b,13,14,14a,14b-icosahydropicen-3-ol; 3beta-hydroxy-5-glutinene; 3beta-hydroxy-D:B-friedoolean-5-ene; 3beta-hydroxyglutin-5-ene; glut-5-en-3beta-ol; glutin-5-en-3beta-ol; KEGG C20188; MetaCyc CPD-13048; ChEBI 63462; reaction: Squalene 2,3-oxide => Glutinol (rxn16747)
Baccharis oxide (cpd21422): formula C30H50O, charge 0, mass 426.0; SMILES CC(C)=CCC[C@]1(C)CC[C@]2(C)[C@H]3CC[C@H]4C(C)(C)[C@@H]5CC[C@]4(O5)[C@]3(C)CC[C@@]2(C)C1; InChIKey FPGOBAVTXMFTQR-LXERUMJASA-N; synonyms (2S,4aR,4bR,6aS,8R,10aR,10bR,12aS)-1,1,4b,6a,8,10a-hexamethyl-8-(4-methylpent-3-en-1-yl)hexadecahydro-2H-2,4a-epoxychrysene; KEGG C20189; MetaCyc CPD-13881; ChEBI 63463; reaction: Squalene 2,3-oxide <=> Baccharis oxide (rxn16749)
alpha-seco-Amyrin (cpd21424): formula C30H50O, charge 0, mass 426.0; SMILES CC1=CC[C@H]2C(C)(C)[C@@H](O)CC[C@]2(C)[C@H]1CCC1=C(C)CC[C@@]2(C)CC[C@@H](C)[C@H](C)[C@@H]12; InChIKey BMTRRCREWLAQBX-CHJNBIAGSA-N; synonyms (2S,4aR,5S,8aR)-1,1,4a,6-tetramethyl-5-{2-[(4aR,7R,8S,8aR)-2,4a,7,8-tetramethyl-3,4,4a,5,6,7,8,8a-octahydronaphthalen-1-yl]ethyl}-1,2,3,4,4a,5,8,8a-octahydronaphthalen-2-ol; 8,14-Secoursa-7,13-diene-3beta-ol; 8,14-secoursa-7,13-diene-3beta-ol; KEGG C20191; MetaCyc CPD-13882; ChEBI 63464; reaction: Squalene 2,3-oxide => alpha-seco-Amyrin (rxn16750)
beta-seco-Amyrin (cpd21426): formula C30H50O, charge 0, mass 426.0; SMILES CC1=CC[C@H]2C(C)(C)[C@@H](O)CC[C@]2(C)[C@H]1CCC1=C(C)CC[C@@]2(C)CCC(C)(C)C[C@@H]12; InChIKey BVMWOSNBDNNUBA-NBANTFJXSA-N; synonyms (2S,4aR,5S,8aR)-1,1,4a,6-tetramethyl-5-{2-[(4aR,8aR)-2,4a,7,7-tetramethyl-3,4,4a,5,6,7,8,8a-octahydronaphthalen-1-yl]ethyl}-1,2,3,4,4a,5,8,8a-octahydronaphthalen-2-ol; 8,14-Secooleana-7,13-diene-3beta-ol; 8,14-secooleana-7,13-diene-3beta-ol; KEGG C20193; MetaCyc CPD-13883; ChEBI 63466; reaction: Squalene 2,3-oxide => beta-seco-Amyrin (rxn16752)
delta-Amyrin (cpd21427): formula C30H50O, charge 0, mass 426.0; SMILES CC1(C)CC[C@]2(C)CC[C@]3(C)C(=C2C1)CC[C@@H]1[C@@]2(C)CC[C@H](O)C(C)(C)[C@@H]2CC[C@]13C; InChIKey JOCIRBSYAYKMEF-YDPPSCFKSA-N; synonyms (3beta)-olean-13(18)-en-3-ol; delta-amyrenol; olean-13(18)-en-3-ol, (3beta)-; olean-13(18)-en-3beta-ol; KEGG C20194; MetaCyc CPD-13885; ChEBI 63467; reaction: Squalene 2,3-oxide => delta-Amyrin (rxn16753)
Tirucalla-7,24-dien-3beta-ol (cpd21428): formula C30H50O, charge 0, mass 426.0; SMILES CC(C)=CCC[C@H](C)[C@@H]1CC[C@]2(C)C3=CC[C@H]4C(C)(C)[C@@H](O)CC[C@]4(C)[C@H]3CC[C@@]12C; InChIKey DICCPNLDOZNSML-CEEMYSEHSA-N; synonyms (13alpha,14beta,17alpha,20S)-lanosta-7,24-dien-3beta-ol; (3beta,13alpha,14beta,17alpha,20S)-lanosta-7,24-dien-3-ol; 5alpha-tirucalla-7,24-dien-3beta-ol; Delta(7)-tirucallol; tirucalladienol; KEGG C20195; ChEBI 63468; reaction: Squalene 2,3-oxide => Tirucalla-7,24-dien-3beta-ol (rxn16754)
Salvinorin A (cpd21429): formula C23H28O8, charge 0, mass 432.0; SMILES COC(=O)[C@@H]1C[C@H](OC(C)=O)C(=O)[C@H]2[C@@]1(C)CC[C@H]1C(=O)O[C@H](c3ccoc3)C[C@]21C; InChIKey OBSYBRPAKCASQB-AGQYDFLVSA-N; KEGG C20196
Prostratin (cpd21430): formula C22H30O6, charge 0, mass 390.0; SMILES CC(=O)O[C@@]12C[C@@H](C)[C@@]3(O)[C@@H](C=C(CO)C[C@]4(O)C(=O)C(C)=C[C@@H]34)[C@@H]1C2(C)C; InChIKey BOJKFRKNLSCGHY-HXGSDTCMSA-N; KEGG C20197
Baruol (cpd21433): formula C30H50O, charge 0, mass 426.0; SMILES CC(C)=CCC[C@]1(C)CC[C@]2(C)[C@H]3CC=C4[C@@H](CC[C@H](O)C4(C)C)[C@]3(C)CC[C@@]2(C)C1; InChIKey XJJAVFWIAXATMT-KNUFMLCHSA-N; synonyms (2S,4aS,4bR,6aS,8R,10aR,10bS)-1,1,4b,6a,8,10a-hexamethyl-8-(4-methylpent-3-en-1-yl)-1,2,3,4,4a,4b,5,6,6a,7,8,9,10,10a,10b,11-hexadecahydrochrysen-2-ol; D:B-friedo-baccharan-5,21-dien-3-ol; D:B-friedobaccharan-5,21-dien-3-ol; KEGG C20200; MetaCyc CPD-10308; ChEBI 63712; reaction: Squalene 2,3-oxide => Baruol (rxn16755)
(-)-Solanapyrone A (cpd21434): formula C18H22O4, charge 0, mass 302.0; SMILES COc1cc([C@H]2[C@@H]3CCCC[C@@H]3C=C[C@@H]2C)oc(=O)c1C=O; InChIKey AWQLNKJBXASXDU-SFDCBXKLSA-N; synonyms 4-Methoxy-6-((1R,2S,4aR,8aR)-2-methyl-1,2,4a,5,6,7,8,8a-octahydronaphthalen-1-yl)-2-oxo-2H-pyran-3-carboxaldehyde; 4-methoxy-6-((1R,2S,4aR,8aR)-1,2,4a,5,6,7,8,8a-octahydro-2-methyl-1-naphthalenyl)-2-oxo-2H-pyran-3-carboxaldehyde; 4-methoxy-6-[(1R,2S,4aR,8aR)-2-methyl-1,2,4a,5,6,7,8,8a-octahydronaphthalen-1-yl]-2-oxo-2H-pyran-3-carbaldehyde; Solanapyrone A; KEGG C20201; MetaCyc CPD-13657; ChEBI 38229; reaction: Prosolanapyrone III => (-)-Solanapyrone A (rxn16756)
BRACO-19 (cpd21435): formula C35H46N7O2, charge 3, mass 593.0; SMILES CN(C)c1ccc(Nc2c3ccc(NC(=O)CC[NH+]4CCCC4)cc3[nH+]c3cc(NC(=O)CC[NH+]4CCCC4)ccc23)cc1; InChIKey RKPYSYRMIXRZJT-UHFFFAOYSA-Q; synonyms 9-[4-(N,N-dimethylamino)phenylamino]-3,6-bis (3-pyrrolodino-propionamido) acridine; KEGG C20202
Capsiate (cpd21436): formula C18H26O4, charge 0, mass 306.0; SMILES COc1cc(COC(=O)CCCC/C=C/C(C)C)ccc1O; InChIKey ZICNYIDDNJYKCP-SOFGYWHQSA-N; KEGG C20203
Entadamide A (cpd21437): formula C6H11NO2S, charge 0, mass 161.0; SMILES CS/C=C/C(=O)NCCO; InChIKey NBRCIHAGNJRRRI-GORDUTHDSA-N; KEGG C20204
Tanabalin (cpd21438): formula C22H28O5, charge 0, mass 372.0; SMILES CC(=O)O[C@@H](C[C@@]1(C)[C@H](C)CC[C@]23COC(=O)C2=CCC[C@@H]31)c1ccoc1; InChIKey DZAYTXGDCMMRGZ-MHMMHEKKSA-N; KEGG C20205
Albaspidin BB (cpd21439): formula C25H30O8, charge -2, mass 460.0; SMILES CCCC(=O)C1=C([O-])C(C)(C)C(=O)C(CC2C(=O)[C-](C(=O)CCC)C(=O)C(C)(C)C2=O)C1=O; InChIKey OOURFCPTWBSWDH-UHFFFAOYSA-M; KEGG C20206
Grandinol (cpd21440): formula C13H16O5, charge 0, mass 252.0; SMILES Cc1c(O)c(C=O)c(O)c(C(=O)CC(C)C)c1O; InChIKey NGJANBBWZSMYRM-UHFFFAOYSA-N; KEGG C20207
Meconic acid (cpd21442): formula C7H2O7, charge -2, mass 200.0; SMILES O=C([O-])c1cc(=O)c(O)c(C(=O)[O-])o1; InChIKey ZEGRKMXCOCRTCS-UHFFFAOYSA-L; synonyms Poppy acid; KEGG C20209
Eugenin (cpd21443): formula C11H9O4, charge -1, mass 206.0; SMILES COc1cc([O-])c2c(=O)cc(C)oc2c1; InChIKey SUTUBQHKZRNZRA-UHFFFAOYSA-M; synonyms 2-Methyl-5-hydroxy-7-methoxychromone; KEGG C20210
Yakuchinone A (cpd21444): formula C20H24O3, charge 0, mass 312.0; SMILES COc1cc(CCC(=O)CCCCc2ccccc2)ccc1O; InChIKey TXELARZTKDBEKS-UHFFFAOYSA-N; synonyms Yakuchinone-A; KEGG C20211
Steviol (cpd21445): formula C20H29O3, charge -1, mass 318.0; SMILES C=C1C[C@@]23CC[C@H]4[C@@](C)(CCC[C@@]4(C)C(=O)[O-])[C@@H]2CC[C@]1(O)C3; InChIKey QFVOYBUQQBFCRH-VQSWZGCSSA-M; synonyms 13alpha-hydroxy-5beta,8alpha,9beta,10alpha-kaur-16-en-18-oate; KEGG C20212; ChEBI 145011; reaction: UDP-glucose + Steviol <=> UDP + H+ + 19-O-beta-D-glucopyranosyl steviol (rxn55117)
Annonacin (cpd21446): formula C35H64O7, charge 0, mass 596.0; SMILES CCCCCCCCCCCC[C@@H](O)[C@H]1CC[C@H]([C@H](O)CCCC[C@H](O)CCCCC[C@@H](O)CC2=C[C@H](C)OC2=O)O1; InChIKey XNODZYPOIPVPRF-CGWDHHCXSA-N; KEGG C20213
Andrographolide (cpd21447): formula C20H30O5, charge 0, mass 350.0; SMILES C=C1CC[C@@H]2[C@](C)(CO)[C@H](O)CC[C@@]2(C)[C@@H]1C/C=C1/C(=O)OC[C@H]1O; InChIKey BOJKULTULYSRAS-OTESTREVSA-N; KEGG C20214
Homocapsaicin (cpd21448): formula C19H29NO3, charge 0, mass 319.0; SMILES COc1cc(CNC(=O)CCCCC/C=C/C(C)C)ccc1O; InChIKey JKIHLSTUOQHAFF-VQHVLOKHSA-N; synonyms Homocapsaicin I; KEGG C20215; MetaCyc CPD-9331; reaction: Vanillylamine + (6E)-9-methyldec-6-enoyl-CoA <=> CoA + H+ + Homocapsaicin (rxn60457)
Nordihydrocapsaicin (cpd21449): formula C17H27NO3, charge 0, mass 293.0; SMILES COc1cc(CNC(=O)CCCCCC(C)C)ccc1O; InChIKey VQEONGKQWIFHMN-UHFFFAOYSA-N; synonyms 7-methyl nordihydrocapsaicin; N-((4-H ydroxy-3-methoxyphenyl)methyl)-7-methyl-octanamide; N-((4-hydroxy-3-methoxyphenyl)methyl)-7-methyl-octanamide; Octanamide, N-((4-hydroxy-3-methoxyphenyl)methyl)-7-methyl-; nordihydrocapsacin; KEGG C20216; MetaCyc CPD-9182; reaction: Vanillylamine + 7-methyloctanoyl-CoA <=> CoA + H+ + Nordihydrocapsaicin (rxn60293)
Cannabidivarin (cpd21450): formula C19H26O2, charge 0, mass 286.0; SMILES C=C(C)[C@@H]1CCC(C)=C[C@H]1c1c(O)cc(CCC)cc1O; InChIKey REOZWEGFPHTFEI-JKSUJKDBSA-N; synonyms CBDV; KEGG C20217
Cannabielsoin (cpd21451): formula C21H30O3, charge 0, mass 330.0; SMILES C=C(C)[C@@H]1CC[C@](C)(O)[C@H]2Oc3cc(CCCCC)cc(O)c3[C@@H]12; InChIKey RBEAVAMWZAJWOI-MTOHEIAKSA-N; synonyms CBE; Cannabielsoin A; KEGG C20218
Cannabigerol (cpd21452): formula C21H32O2, charge 0, mass 316.0; SMILES CCCCCc1cc(O)c(C/C=C(\C)CCC=C(C)C)c(O)c1; InChIKey QXACEHWTBCFNSA-SFQUDFHCSA-N; synonyms CBG; KEGG C20219
AM251 (cpd21453): formula C22H21Cl2IN4O, charge 0, mass 554.0; SMILES Cc1c(C(=O)NN2CCCCC2)nn(-c2ccc(Cl)cc2Cl)c1-c1ccc(I)cc1; InChIKey BUZAJRPLUGXRAB-UHFFFAOYSA-N; synonyms AM 251; AM-251; KEGG C20220
Tricyclene (cpd21474): formula C10H16, charge 0, mass 136.0; SMILES CC1(C)C2CC3C(C2)C31C; InChIKey RRBYUSWBLVXTQN-UHFFFAOYSA-N; synonyms 1,7,7-trimethyltricyclo[2.2.1.0(2,6)]heptane; KEGG C20241; MetaCyc CPD-4902; ChEBI 64266; reaction: Geranyldiphosphate <=> PPi + Tricyclene (rxn16808)
(-)-Sabinene (cpd21475): formula C10H16, charge 0, mass 136.0; SMILES C=C1CC[C@@]2(C(C)C)C[C@@H]12; InChIKey NDVASEGYNIMXJL-UWVGGRQHSA-N; synonyms (-)-(1S)-sabinene; (1S)-sabinene; (1S,5S)-1-Isopropyl-4-methylenebicyclo[3.1.0]hexane; (1S,5S)-1-isopropyl-4-methylenebicyclo[3.1.0]hexane; (1S,5S)-4-methylidene-1-(propan-2-yl)bicyclo[3.1.0]hexane; (1S,5S)-sabinene; (1S,5S)-thuj-4(10)-ene; KEGG C20242; MetaCyc CPD-14012; ChEBI 50028; reaction: Geranyldiphosphate => PPi + (-)-Sabinene (rxn16812)